MNXR129805: inositol oxygenase

Reaction: alpha-D-glucuronic acid (MNXM15881) + H2O (WATER) = inositol (MNXM727692) + O2 (MNXM735438)
Mass and charge balanced.
Compounds:
- alpha-D-glucuronic acid (MNXM15881; chebi:42717), C6H10O7, charge 0, SMILES O=C(O)[C@H]1O[C@H](O)[C@H](O)[C@@H](O)[C@@H]1O
- H2O (WATER; mnx:WATER), H2O, charge 0, SMILES [H]O[H]
- inositol (MNXM727692; chebi:24848), C6H12O6, charge 0, SMILES OC1C(O)C(O)C(O)C(O)C1O
- O2 (MNXM735438; chebi:15379), O2, charge 0, SMILES O=O
EC numbers: 1.13.99.1 (inositol oxygenase)

The same reaction in each source database:
- SABIO-RK 10531: O2 + D-chiro-Inositol = H2O + D-Glucuronate
- SABIO-RK 1421: O2 + myo-Inositol = H2O + D-Glucuronate
